Data on one enzyme class from the literature (BRENDA) (part 1 of 3)
Reaction: S-adenosyl-L-methionine + cytosine34 in tRNA precursor = S-adenosyl-L-homocysteine + 5-methylcytosine34 in tRNA precursor
Reaction and mechanism in Homo sapiens: S-adenosyl-L-methionine + cytosine34 in tRNA precursor = S-adenosyl-L-homocysteine + 5-methylcytosine34 in tRNA precursor (the enzyme forms a covalent enzyme-substrate intermediate with its target) [Khoddami 2013]; S-adenosyl-L-methionine + cytosine40 in tRNA precursor = S-adenosyl-L-homocysteine + 5-methylcytosine40 in tRNA precursor (the enzyme forms a covalent enzyme-substrate intermediate with its target) [Khoddami 2013]; S-adenosyl-L-methionine + cytosine48 in tRNA = S-adenosyl-L-homocysteine + 5-methylcytosine48 in tRNA (the enzyme forms a covalent enzyme-substrate intermediate with its target) [Khoddami 2013]; S-adenosyl-L-methionine + cytosine49 in tRNA = S-adenosyl-L-homocysteine + 5-methylcytosine49 in tRNA (the enzyme forms a covalent enzyme-substrate intermediate with its target) [Khoddami 2013]
Natural substrates and products in Homo sapiens: the iCLIP method identifies tRNA AspGTC, ValAAC, GlyGCC, and LeuCAA as methylation substrates with methylation within the variable arm at cytosines 48, 49, and 50, no additional NSun2 target sites outside the variable arm. vtRNAs are methylation substrates for NSun2, vtRNAs are ncRNAs found as part of the vault ribonucleoprotein complex [Hussain 2013]; S-adenosyl-L-methionine + cytosine48 in tRNAAspGTC -> S-adenosyl-L-homocysteine + 5-methylcytosine48 in tRNAAspGTC [Hussain 2013]; S-adenosyl-L-methionine + cytosine48 in tRNAGlyGCC -> S-adenosyl-L-homocysteine + 5-methylcytosine48 in tRNAGlyGCC [Hussain 2013]; S-adenosyl-L-methionine + cytosine48 in tRNALeuCAA -> S-adenosyl-L-homocysteine + 5-methylcytosine48 in tRNALeuCAA [Hussain 2013]; S-adenosyl-L-methionine + cytosine49 in tRNAAspGTC -> S-adenosyl-L-homocysteine + 5-methylcytosine49 in tRNAAspGTC [Hussain 2013]; S-adenosyl-L-methionine + cytosine49 in tRNAGlyGCC -> S-adenosyl-L-homocysteine + 5-methylcytosine49 in tRNAGlyGCC [Hussain 2013]; S-adenosyl-L-methionine + cytosine49 in tRNALeuCAA -> S-adenosyl-L-homocysteine + 5-methylcytosine49 in tRNALeuCAA [Hussain 2013]; S-adenosyl-L-methionine + cytosine50 in tRNAAspGTC -> S-adenosyl-L-homocysteine + 5-methylcytosine50 in tRNAAspGTC [Hussain 2013]; S-adenosyl-L-methionine + cytosine50 in tRNAGlyGCC -> S-adenosyl-L-homocysteine + 5-methylcytosine50 in tRNAGlyGCC [Hussain 2013]; S-adenosyl-L-methionine + cytosine50 in tRNALeuCAA -> S-adenosyl-L-homocysteine + 5-methylcytosine50 in tRNALeuCAA [Hussain 2013]; NSUN2 candidate ncRNA targets identified include RNAs with central functions in the processing, folding and modification of other ncRNAs (RPPH1, Y RNA, SCARNA2), RNAs important for protein synthesis and trafficking (5S rRNA and 7SL RNA) and RNAs involved in multidrug resistance and other processes (Vault RNAs). Notably, all of the NSUN2 targets revealed by 5-azacytidine-mediated RNA immunoprecipitation are either transcribed by RNA Pol III in the nucleolus (SCARNA2 excepted), or function in the nucleolus (SCARNA2), where NSUN2 resides [Khoddami 2013]; S-adenosyl-L-methionine + cytosine34 in tRNALeu precursor -> S-adenosyl-L-homocysteine + 5-methylcytosine34 in tRNALeu precursor [Khoddami 2013]; S-adenosyl-L-methionine + cytosine40 in tRNAGly precursor -> S-adenosyl-L-homocysteine + 5-methylcytosine40 in tRNAGly precursor [Khoddami 2013]; S-adenosyl-L-methionine + cytosine48 in tRNAAsp precursor -> S-adenosyl-L-homocysteine + 5-methylcytosine48 in tRNAAsp precursor [Khoddami 2013]
Natural substrates and products in Homo sapiens: S-adenosyl-L-methionine + cytosine48 in tRNAGly precursor -> S-adenosyl-L-homocysteine + 5-methylcytosine48 in tRNAGly precursor [Khoddami 2013]; S-adenosyl-L-methionine + cytosine49 in tRNAasp precursor -> S-adenosyl-L-homocysteine + 5-methylcytosine49 in tRNAAsp precursor [Khoddami 2013]; S-adenosyl-L-methionine + cytosine49 in tRNAGly precursor -> S-adenosyl-L-homocysteine + 5-methylcytosine49 in tRNAGly precursor [Khoddami 2013]; S-adenosyl-L-methionine + cytosine50 in tRNAGly precursor -> S-adenosyl-L-homocysteine + 5-methylcytosine50 in tRNAGly precursor [Khoddami 2013]; S-adenosyl-L-methionine + cytosine15 in vtRNA1.3 -> S-adenosyl-L-homocysteine + 5-methylcytosine15 in vtRNA1.3 [Bohnsack 2019]; S-adenosyl-L-methionine + cytosine27 in vtRNA1.2 -> S-adenosyl-L-homocysteine + 5-methylcytosine27 in vtRNA1.2 [Bohnsack 2019]; S-adenosyl-L-methionine + cytosine27 in vtRNA1.3 -> S-adenosyl-L-homocysteine + 5-methylcytosine27 in vtRNA1.3 [Bohnsack 2019]; S-adenosyl-L-methionine + cytosine34 in tRNA -> S-adenosyl-L-homocysteine + 5-methylcytosine34 in tRNA [Bohnsack 2019]; S-adenosyl-L-methionine + cytosine4( in tRNAPro(AGG) -> S-adenosyl-L-homocysteine + 5-methylcytosine48 in tRNAPro(AGG) [Bohnsack 2019]; S-adenosyl-L-methionine + cytosine40 in tRNA -> S-adenosyl-L-homocysteine + 5-methylcytosine40 in tRNA [Bohnsack 2019]; S-adenosyl-L-methionine + cytosine48 in tRNAAla(AGC) -> S-adenosyl-L-homocysteine + 5-methylcytosine48 in tRNAAla(AGC) [Bohnsack 2019]; S-adenosyl-L-methionine + cytosine48 in tRNAAla(CGC) -> S-adenosyl-L-homocysteine + 5-methylcytosine48 in tRNAAla(CGC) [Bohnsack 2019]; S-adenosyl-L-methionine + cytosine48 in tRNAAla(UGC) -> S-adenosyl-L-homocysteine + 5-methylcytosine48 in tRNAAla(UGC) [Bohnsack 2019]; S-adenosyl-L-methionine + cytosine48 in tRNAAsp(GUC) -> S-adenosyl-L-homocysteine + 5-methylcytosine48 in tRNAAsp(GUC) [Bohnsack 2019]; S-adenosyl-L-methionine + cytosine48 in tRNAGln(CUG) -> S-adenosyl-L-homocysteine + 5-methylcytosine48 in tRNAGln(CUG) [Bohnsack 2019]; S-adenosyl-L-methionine + cytosine48 in tRNAGln(UUG) -> S-adenosyl-L-homocysteine + 5-methylcytosine48 in tRNAGln(UUG) [Bohnsack 2019]; S-adenosyl-L-methionine + cytosine48 in tRNAGlu(CUC) -> S-adenosyl-L-homocysteine + 5-methylcytosine48 in tRNAGlu(CUC) [Bohnsack 2019]; S-adenosyl-L-methionine + cytosine48 in tRNAGlu(UUC) -> S-adenosyl-L-homocysteine + 5-methylcytosine48 in tRNAGlu(UUC) [Bohnsack 2019]; S-adenosyl-L-methionine + cytosine48 in tRNAGly(CCC) -> S-adenosyl-L-homocysteine + 5-methylcytosine48 in tRNAGly(CCC) [Bohnsack 2019]
Natural substrates and products in Homo sapiens: S-adenosyl-L-methionine + cytosine48 in tRNAGly(GCC) -> S-adenosyl-L-homocysteine + 5-methylcytosine48 in tRNAGly(GCC) [Bohnsack 2019]; S-adenosyl-L-methionine + cytosine48 in tRNAGly(UCC) -> S-adenosyl-L-homocysteine + 5-methylcytosine48 in tRNAGly(UCC) [Bohnsack 2019]; S-adenosyl-L-methionine + cytosine48 in tRNAHis(GUG) -> S-adenosyl-L-homocysteine + 5-methylcytosine48 in tRNAHis(GUG) [Bohnsack 2019]; S-adenosyl-L-methionine + cytosine48 in tRNAIle(AAU) -> S-adenosyl-L-homocysteine + 5-methylcytosine48 in tRNAIle(AAU) [Bohnsack 2019]; S-adenosyl-L-methionine + cytosine48 in tRNALeu(AAG) -> S-adenosyl-L-homocysteine + 5-methylcytosine48 in tRNALeu(AAG) [Bohnsack 2019]; S-adenosyl-L-methionine + cytosine48 in tRNALeu(CAA) precursor -> S-adenosyl-L-homocysteine + 5-methylcytosine48 in tRNALeu(CAA) precursor (NSUN2-mediated methylation of C34 of tRNALeu(CAA) has been shown to occur exclusively on intron-containing tRNA precursors) [Bohnsack 2019]; S-adenosyl-L-methionine + cytosine48 in tRNALeu(CAG) -> S-adenosyl-L-homocysteine + 5-methylcytosine48 in tRNALeu(CAG) [Bohnsack 2019]; S-adenosyl-L-methionine + cytosine48 in tRNALeu(UAA) -> S-adenosyl-L-homocysteine + 5-methylcytosine48 in tRNALeu(UAA) [Bohnsack 2019]; S-adenosyl-L-methionine + cytosine48 in tRNALeu(UAG) -> S-adenosyl-L-homocysteine + 5-methylcytosine48 in tRNALeu(UAG) [Bohnsack 2019]; S-adenosyl-L-methionine + cytosine48 in tRNALys(CUU) -> S-adenosyl-L-homocysteine + 5-methylcytosine48 in tRNALys(CUU) [Bohnsack 2019]; S-adenosyl-L-methionine + cytosine48 in tRNALys(UUU) -> S-adenosyl-L-homocysteine + 5-methylcytosine48 in tRNALys(UUU) [Bohnsack 2019]; S-adenosyl-L-methionine + cytosine48 in tRNAMet(CAU) -> S-adenosyl-L-homocysteine + 5-methylcytosine48 in tRNAMet(CAU) [Bohnsack 2019]; S-adenosyl-L-methionine + cytosine48 in tRNAPhe(GAA) -> S-adenosyl-L-homocysteine + 5-methylcytosine48 in tRNAPhe(GAA) [Bohnsack 2019]; S-adenosyl-L-methionine + cytosine48 in tRNAPro(CGG) -> S-adenosyl-L-homocysteine + 5-methylcytosine48 in tRNAPro(CGG) [Bohnsack 2019]; S-adenosyl-L-methionine + cytosine48 in tRNAPro(UGG) -> S-adenosyl-L-homocysteine + 5-methylcytosine48 in tRNAPro(UGG) [Bohnsack 2019]; S-adenosyl-L-methionine + cytosine48 in tRNASer(AGA) -> S-adenosyl-L-homocysteine + 5-methylcytosine48 in tRNASer(AGA) [Bohnsack 2019]; S-adenosyl-L-methionine + cytosine48 in tRNASer(CGA) -> S-adenosyl-L-homocysteine + 5-methylcytosine48 in tRNASer(CGA) [Bohnsack 2019]
Natural substrates and products in Homo sapiens: S-adenosyl-L-methionine + cytosine48 in tRNASer(GCU) -> S-adenosyl-L-homocysteine + 5-methylcytosine48 in tRNASer(GCU) [Bohnsack 2019]; S-adenosyl-L-methionine + cytosine48 in tRNASer(UGA) -> S-adenosyl-L-homocysteine + 5-methylcytosine48 in tRNASer(UGA) [Bohnsack 2019]; S-adenosyl-L-methionine + cytosine48 in tRNAThr(AGU) -> S-adenosyl-L-homocysteine + 5-methylcytosine48 in tRNAThr(AGU) [Bohnsack 2019]; S-adenosyl-L-methionine + cytosine48 in tRNAThr(CGT) -> S-adenosyl-L-homocysteine + 5-methylcytosine48 in tRNAThr(CGT) [Bohnsack 2019]; S-adenosyl-L-methionine + cytosine48 in tRNAThr(UGU) -> S-adenosyl-L-homocysteine + 5-methylcytosine48 in tRNAThr(UGU) [Bohnsack 2019]; S-adenosyl-L-methionine + cytosine48 in tRNATyr(GUA) -> S-adenosyl-L-homocysteine + 5-methylcytosine48 in tRNATyr(GUA) [Bohnsack 2019]; S-adenosyl-L-methionine + cytosine48 in tRNAVal(AAC) -> S-adenosyl-L-homocysteine + 5-methylcytosine48 in tRNAVal(AAC) [Bohnsack 2019]; S-adenosyl-L-methionine + cytosine48 in tRNAVal(CAC) -> S-adenosyl-L-homocysteine + 5-methylcytosine48 in tRNAVal(CAC) [Bohnsack 2019]; S-adenosyl-L-methionine + cytosine48 in tRNAVal(UAC) -> S-adenosyl-L-homocysteine + 5-methylcytosine48 in tRNAVal(UAC) [Bohnsack 2019]; S-adenosyl-L-methionine + cytosine49 in tRNAAsp(GUC) -> S-adenosyl-L-homocysteine + 5-methylcytosine49 in tRNAAsp(GUC) [Bohnsack 2019]; S-adenosyl-L-methionine + cytosine49 in tRNAGln(CUG) -> S-adenosyl-L-homocysteine + 5-methylcytosine49 in tRNAGln(CUG) [Bohnsack 2019]; S-adenosyl-L-methionine + cytosine49 in tRNAGln(UUG) -> S-adenosyl-L-homocysteine + 5-methylcytosine49 in tRNAGln(UUG) [Bohnsack 2019]; S-adenosyl-L-methionine + cytosine49 in tRNAGlu(CUC) -> S-adenosyl-L-homocysteine + 5-methylcytosine49 in tRNAGlu(CUC) [Bohnsack 2019]; S-adenosyl-L-methionine + cytosine49 in tRNAGlu(UUC) -> S-adenosyl-L-homocysteine + 5-methylcytosine49 in tRNAGlu(UUC) [Bohnsack 2019]; S-adenosyl-L-methionine + cytosine49 in tRNAGly(CCC) -> S-adenosyl-L-homocysteine + 5-methylcytosine49 in tRNAGly(CCC) [Bohnsack 2019]; S-adenosyl-L-methionine + cytosine49 in tRNAGly(GCC) -> S-adenosyl-L-homocysteine + 5-methylcytosine49 in tRNAGly(GCC) [Bohnsack 2019]; S-adenosyl-L-methionine + cytosine49 in tRNAGly(UCC) -> S-adenosyl-L-homocysteine + 5-methylcytosine49 in tRNAGly(UCC) [Bohnsack 2019]; S-adenosyl-L-methionine + cytosine49 in tRNALys(UUU) -> S-adenosyl-L-homocysteine + 5-methylcytosine49 in tRNALys(UUU) [Bohnsack 2019]; S-adenosyl-L-methionine + cytosine49 in tRNAPhe(GAA) -> S-adenosyl-L-homocysteine + 5-methylcytosine49 in tRNAPhe(GAA) [Bohnsack 2019]
Natural substrates and products in Homo sapiens: S-adenosyl-L-methionine + cytosine49 in tRNAPro(AGG) -> S-adenosyl-L-homocysteine + 5-methylcytosine49 in tRNAPro(AGG) [Bohnsack 2019]; S-adenosyl-L-methionine + cytosine49 in tRNAPro(CGG) -> S-adenosyl-L-homocysteine + 5-methylcytosine49 in tRNAPro(CGG) [Bohnsack 2019]; S-adenosyl-L-methionine + cytosine49 in tRNAPro(UGG) -> S-adenosyl-L-homocysteine + 5-methylcytosine49 in tRNAPro(UGG) [Bohnsack 2019]; S-adenosyl-L-methionine + cytosine49 in tRNAThr(AGU) -> S-adenosyl-L-homocysteine + 5-methylcytosine49 in tRNAThr(AGU) [Bohnsack 2019]; S-adenosyl-L-methionine + cytosine49 in tRNAVal(AAC) -> S-adenosyl-L-homocysteine + 5-methylcytosine49 in tRNAVal(AAC) [Bohnsack 2019]; S-adenosyl-L-methionine + cytosine49 in tRNAVal(CAC) -> S-adenosyl-L-homocysteine + 5-methylcytosine49 in tRNAVal(CAC) [Bohnsack 2019]; S-adenosyl-L-methionine + cytosine49 in tRNAVal(UAC) -> S-adenosyl-L-homocysteine + 5-methylcytosine49 in tRNAVal(UAC) [Bohnsack 2019]; S-adenosyl-L-methionine + cytosine50 in tRNAGlu(CUC) -> S-adenosyl-L-homocysteine + 5-methylcytosine50 in tRNAGlu(CUC) [Bohnsack 2019]; S-adenosyl-L-methionine + cytosine50 in tRNAGlu(UUC) -> S-adenosyl-L-homocysteine + 5-methylcytosine50 in tRNAGlu(UUC) [Bohnsack 2019]; S-adenosyl-L-methionine + cytosine50 in tRNAGly(CCC) -> S-adenosyl-L-homocysteine + 5-methylcytosine50 in tRNAGly(CCC) [Bohnsack 2019]; S-adenosyl-L-methionine + cytosine50 in tRNAGly(GCC) -> S-adenosyl-L-homocysteine + 5-methylcytosine50 in tRNAGly(GCC) [Bohnsack 2019]; S-adenosyl-L-methionine + cytosine50 in tRNAGly(UCC) -> S-adenosyl-L-homocysteine + 5-methylcytosine50 in tRNAGly(UCC) [Bohnsack 2019]; S-adenosyl-L-methionine + cytosine50 in tRNAPro(AGG) -> S-adenosyl-L-homocysteine + 5-methylcytosine50 in tRNAPro(AGG) [Bohnsack 2019]; S-adenosyl-L-methionine + cytosine50 in tRNAPro(CGG) -> S-adenosyl-L-homocysteine + 5-methylcytosine50 in tRNAPro(CGG) [Bohnsack 2019]; S-adenosyl-L-methionine + cytosine50 in tRNAPro(UGG) -> S-adenosyl-L-homocysteine + 5-methylcytosine50 in tRNAPro(UGG) [Bohnsack 2019]; S-adenosyl-L-methionine + cytosine59 in vtRNA1.2 -> S-adenosyl-L-homocysteine + 5-methylcytosine59 in vtRNA1.2 [Bohnsack 2019]; S-adenosyl-L-methionine + cytosine59 in vtRNA1.3 -> S-adenosyl-L-homocysteine + 5-methylcytosine59 in vtRNA1.3 [Bohnsack 2019]; S-adenosyl-L-methionine + cytosine69 in vtRNA1.1 -> S-adenosyl-L-homocysteine + 5-methylcytosine69 in vtRNA1.1 [Bohnsack 2019]; S-adenosyl-L-methionine + cytosine72 in tRNACys -> S-adenosyl-L-homocysteine + 5-methylcytosine72 in tRNACys [Bohnsack 2019]
Natural substrates and products in Homo sapiens: S-adenosyl-L-methionine + cytosine72 in tRNAThr -> S-adenosyl-L-homocysteine + 5-methylcytosine72 in tRNAThr [Bohnsack 2019]; S-adenosyl-L-methionine + cytosine72 in tRNACys(GCA) -> S-adenosyl-L-homocysteine + 5-methylcytosine72 in tRNACys(GCA) [Liu 2017]
Substrates and products in Homo sapiens: development and evaluation of a customized version of the individual-nucleotide-resolution crosslinking and immunoprecipitation (iCLIP) method for detection of cytosine methylation in RNA species, site-specific methylation in tRNAs and additional messenger and noncoding RNAs (ncRNAs), overview. Identified NSun2 targets are tRNAs, mRNAs, and ncRNAs [Hussain 2013]; development and evaluation of 5-azacytidine-mediated RNA immunoprecipitation, a mechanism-based technique in nine steps that exploits the covalent bond formed between an RNA methyltransferase and the cytidine analogue 5-azacytidine to recover RNA targets by immunoprecipitation, overview. The method enables over 200fold enrichment of tRNAs that are known targets of the enzyme revealing many tRNA and non-coding RNA targets not previously associated with NSUN2. High frequency of C>G transversions at the cytosine residues targeted by the enzyme, allowing identification of the specific methylated cytosine(s) in target RNAs. tRNAGly(GCC), bears four NSUN2 target sites (C40, 48, 49 and 50) [Khoddami 2013]; susbtrate specificity of NSUN2, overview. NSUN2 has a much broader target spectrum and is able to modify several positions (C34, C40, C48, C49, and C50) in a number of different tRNAs, as well as other RNA substrates. The enzyme is also active with various mRNAs. M5C modifications in cytoplasmic and mitochondrial tRNAs. Three-dimensional L-shape structure of a tRNA with the positions of m5C modifications and the cognate methyltransferases responsible for installing them marked. The m5C modifications in cytoplasmic and mitochondrial tRNAs. Schematic secondary structure and three-dimensional L-shape structure of a tRNA with the positions of m5C modifications. The broad-spectrum methyltransferase NSUN2 has been suggested to recognize different features in its diverse substrate RNAs. The reported NSUN2-mediated m5C modifications in mRNAs typically lie within highly GC-rich regions, suggesting that the enzyme may preferentially bind such sequences. But all the known NSUN2-mediated m5C modifications in vtRNAs lie within a UCG motif, and mutagenic analysis of the NSUN2 target pre-tRNALeu reveals a consensus sequence of C/A/U32-U/A33-m5C34-A35-A36-G37 [Bohnsack 2019]; susbtrate specificity of NSUN6, overview. Three-dimensional L-shape structure of a tRNA with the positions of m5C modifications and the cognate methyltransferases responsible for installing them marked. The m5C modifications in cytoplasmic and mitochondrial tRNAs. Schematic secondary structure and three-dimensional L-shape structure of a tRNA with the positions of m5C modifications, determination of the interaction sites of NSUN6 with the discriminator base and additional base pairs in the acceptor stem and the D-loop, as observed by X-ray crystallography, overview. m5C72 modifications installed by NSUN6 lie within the acceptor stem of tRNA. NSUN6 forms extensive contacts with its substrate tRNAs. Binding of NSUN6 disrupts base pairing within the tRNA acceptor stem and promotes base-flipping of C71 to make the C5 atom of the C72 nucleotide, which is normally base paired with G1, accessible for methylation. NSUN6 also has a PUA domain that binds to the D-stem region of substrate tRNAs, as well as the non-genomically encoded CCA 3' end. Consistent with this binding mode, the presence of the CCA is found to be an essential pre-requisite for methylation of tRNACys and tRNAThr by NUSN6 [Bohnsack 2019]
Substrates and products in Homo sapiens: the CCA end is precisely recognized by hNSun6 primarily through the PUA domain, overview. The main chains of the residues (Arg126, Pro206 and Asp209) recognizes C74. Recognition for C75 comes from the main chain residues (Lys192 and Gly193) and the side chain residues (Lys192 and Asp209). The base moiety of C75 is stacked with the Tyr131 residue. Recognition for A76 is achieved mostly by the main chain of His129 and the side chain of Lys 192. Hydrophobic interactions with ambient aa residues, including Cys120, facilitate localization of the A76 base moiety. The discriminator base U73 binds to the RRM motif. C72 is recognized by the catalytic core. Multiple roles of the PUA domain in tRNA binding [Liu 2017]; S-adenosyl-L-methionine + cytosine72 in tRNACys(GCA)-G2A:C71U -> S-adenosyl-L-homocysteine + 5-methylcytosine72 in tRNACys(GCA)-G2A:C71U [Liu 2017]
Cofactors in Homo sapiens: S-adenosyl-L-methionine [Hussain 2013, Khoddami 2013, Bohnsack 2019, Gkatza 2019, Flores 2017]; S-adenosyl-L-methionine (cofactor interacting residues in hNSun6 are mainly composed of conserved residues Leu241, Cys242, Pro325 and Leu354. In addition, the side chain of residue Asp293 recognizes the N6 of the adenine ring. Asp293 is conserved as Asp or Glu in the RNA:m5C MTase family) [Liu 2017]
Metals and ions in Homo sapiens: Mg2+ (required) [Liu 2017]
Inhibitors (-) in Homo sapiens: 5-aza-2'-deoxycytidine (the catalytic mechanism is disrupted by the suicide inhibitor) [Khoddami 2013]; 5-azacytidine (the catalytic mechanism is disrupted by the suicide inhibitor) [Khoddami 2013]; structure-based drug design toward RNA:m5C methyltransferase-related diseases [Liu 2017]
Function in Homo sapiens: malfunction (autosomal-recessive loss of the NSUN2 gene is a causative link to intellectual disability disorders in humans. Loss of cytosine-5 methylation in vault RNAs causes aberrant processing into Argonaute-associated small RNA fragments that can function as microRNAs. Impaired processing of vault ncRNA may contribute to the etiology of NSun2-deficiency human disorders) [Hussain 2013]; physiological function (no evidence for a major role of NSun2 or NSun2-mediated cytosine-5 methylation in mRNA stability) [Hussain 2013]; evolution (the enzyme belongs to the RsmF/YebU/NSUN2 family of cytosine 5-methylation-RNA methyltransferases utilizing two cysteines in their catalytic pocket) [Khoddami 2013]; malfunction (NSUN2 is associated with Myc-induced proliferation of cancer cells, mitotic spindle stability, infertility in male mice, and the balance of selfrenewal and differentiation in skin stem cells. In humans NSUN2 mutations cause an autosomal recessive syndrome characterized by intellectual disability and mental retardation) [Khoddami 2013]; malfunction (tRNAs lacking m5C48/49/50 modifications are bound more tightly by angiogenin, leading to accumulation of 5' tRNA-derived small RNA fragments, which trigger cellular stress and are implicated in disease. Expression of catalytically inactive forms of NSUN2, but not NSUN1, NSUN5, or NSUN6, is reported to alter the total amount of m5C detected in the mRNA pool. svRNA4 acts analogously to a microRNA and a concomitant increase in the levels of the svRNA4 target mRNAs CACNG7 and CACNG8 is observed in NSUN2-/- cells. Loss of function mutations in NSUN2 underlie several neurodevelopmental disorders. A homozygous mutation in the NSUN2 gene that leads to the substitution of Gly679 for Arg (p.Gly679Arg) in the protein has been detected in individuals with autosomal-recessive intellectual disability. This amino acid substitution is suggested to impede NSUN2 function by preventing localization of the protein to its site of action in the nucleolus. NSUN2 has also been linked to Dubowitz syndrome, which is characterized by microcephaly, growth and mental retardation, eczema, and characteristic facial features. A homozygous mutation in the canonical splice acceptor of exon 6 leads to use of a cryptic splice donor, instability of the NSUN2 mRNA, a significant decrease in protein levels, and reduced methylation of NSUN2 target RNAs (m5C47/48 of tRNAAsp(GUC)) [Bohnsack 2019]; metabolism (on a global level, depletion, overexpression, or expression of catalytically inactive forms of NSUN2, but not NSUN1, NSUN5, or NSUN6, is reported to alter the total amount of m5C detected in the mRNA pool. Roles of m5C RNA methyltransferases in development and disease, overview) [Bohnsack 2019]
Function in Homo sapiens: catalytic mechanism of the enzyme, comparison of NSUN family enzymes, overview. The NSUN family enzymes use the cysteine located in amino acid motif VI for the nucleophilic attack on carbon 6 of the target cytosine in RNA. In all seven human NSUN variants, the catalytic cysteine is preceded by threonine. Hydrogen bonding with the backbone carbonyl of proline and the aspartate side chain in motif IV orients the base in the active site and assists bond formation by transient protonation of the endocyclic N3 of cytidine. The activated nucleobase then accepts a methyl group from the properly positioned SAM cofactor, resulting in the formation of a carbon-carbon bond and generation of S-adenosylhomocysteine (SAH). To complete the reaction, the covalently bound methylated RNA has to be released from the protein. This elimination is assisted by the cysteine located in motif IV of NSUN proteins. This cysteine is located next to the conserved proline and acts as a base to deprotonate the tetrahedral carbon and initiate the elimination reaction that restores the unsaturated m5C heterocycle [Bohnsack 2019]; physiological function (cytoplasmic transfer RNAs are methylated by NSUN2, NSUN6, and DNMT2. NSUN6 specifically methylates C72 of particular tRNAs. U73, which has been termed the discriminator base, is critical for substrate recognition by NSUN6, and a flexible base pair (A:U or U:A) at positions 2:71 as well as a rigid base pair (C:G or G:C) formed between positions 3:70 are preferred. The binding pocket of human NSUN6 specifically accommodates U73. Roles of m5C RNA methyltransferases in development and disease, overview) [Bohnsack 2019]; physiological function (the m5C-48/49/50 modifications installed by NSUN2 cluster within the variable loop at the junction with the T-stem. A Levitt pair interaction between C48 and G15 in the D-loop is critical for formation of the characteristic L-shaped tertiary fold of most tRNAs. NSUN2-mediated methylations within the variable loop have also been shown to protect tRNAs against stress-induced, angiogenin-mediated endonucleolytic cleavage. During the maturation of the cytoplasmic tRNALeu(CAA), an m5C34 modification is installed by NSUN2 (cf. EC 2.1.1.203). Cytoplasmic transfer RNAs are methylated by NSUN2, NSUN6, and DNMT2) [Bohnsack 2019]; analysis of the catalytic mechanism of the RNA:m5C methyltransferase family, structure-function analysis of RNA:m5C methyltransferases, overview. Lys248, Asp323, Cys326 and Cys373 are the residues at the active site of hNSun6, they are strictly conserved in NSun6s and in the entire RNA:m5CMTase family, suggesting their conserved roles in catalysis. Multiple roles of Lys248 and Asp323. Motif IVCys (C326) plays a role in product release. In the hNSun6/tRNA complex, instead of nucleotide flipping, the acceptor region of tRNA undergoes a complicated conformational reconstitution for access to hNSun6 [Liu 2017]
Function in Homo sapiens: malfunction (exposure to oxidative stress efficiently repressed NSUN2, causing a reduction of methylation at specific tRNA sites. Loss of NSUN2 alters the biogenesis of tRNA-derived noncoding fragments (tRFs) in response to stress, leading to impaired regulation of protein synthesis. The intracellular accumulation of a specific subset of tRFs correlates with the dynamic repression of global protein synthesis) [Gkatza 2019]; metabolism (enzyme NSUN2 plays a central role in regulation of the stress respone pathway, detailed overview. tRNAs play multiple regulatory roles in the adaptation of protein synthesis to the cellular stress response) [Gkatza 2019]; physiological function (the cytosine-5 RNA methyltransferase NSUN2 is a sensor for external stress stimuli. NSUN2-driven RNA methylation is functionally required to adapt cell cycle progression to the early stress response. The nucleolus, where NSUN2 resides, can act as a stress sensor. Dynamic changes of site-specific Methylcytosine (m5C) levels require NSUN2. m5C is required to balance anabolic and catabolic pathways during the stress response) [Gkatza 2019]; malfunction loss-of-function mutations in the NSUN2 gene in both mouse and human cause growth retardation and neurodevelopmental deficits including microcephaly, as well as defects in cognition and motor function. Loss of NSUN2-mediated methylation of tRNA increases their endonucleolytic cleavage by angiogenin, and 5' tRNA fragments accumulate in Nsun2-/- brains. Neural differentiation of NES cells is impaired by both NSUN2 depletion and the presence of angiogenin. Since repression of NSUN2 also inhibits neural cell migration toward the chemoattractant fibroblast growth factor 2, the impaired differentiation capacity in the absence of NSUN2 may be driven by the inability to efficiently respond to growth factors. Upper-layer neurons are decreased in Nsun2 knockout brains, phenotype, detailed overview [Flores 2017]; physiological function cytosine-5 methylation in RNA is mediated by a large protein family of conserved RNA:m5C-methyltransferases. NSUN2 is one member of this family and methylates the vast majority of tRNAs as well as a small number of other non-coding (ncRNAs) and coding RNAs (cRNAs). The correct deposition of m5C into RNAs is essential for normal development. Cytosine-5 RNA methylation regulates neural stem cell differentiation and motility. The correct deposition of m5C into RNAs is essential for normal development [Flores 2017]
Expression in Homo sapiens: sequenced cDNA libraries prepared from small RNA isolated from NSUN2+/- and NSUN2-/- human fibroblasts reveal that eight of the 43 ncRNAs are differentially regulated [Hussain 2013]; down-regulated (exposure to oxidative stress efficiently repressed NSUN2, causing a reduction of methylation at specific tRNA sites. Nucleophosmin (NPMI) is a marker for nucleolar stress, and a rapid, strong down-regulation of both NPMI and NSUN2 is observed upon arsenite treatment. Additional NSUN family members residing in the mitochondria (NSUN3, NSUN4) and cytoplasm (NSUN6) are similarly repressed in response to arsenite stress) [Gkatza 2019]
Localisation in Homo sapiens: nucleolus [Khoddami 2013, Bohnsack 2019, Gkatza 2019, Flores 2017]; cytoplasm [Bohnsack 2019]; Golgi apparatus [Bohnsack 2019]; enzyme NSUN6 localizes to the cytoplasm and appears enriched in proximity to the golgi aparatus and pericentriolar matrix, indicating that methylation of C72 residues is a late maturation event that takes place after nuclear export [Bohnsack 2019]; NSUN2 localizes predominantly in the nucleus [Bohnsack 2019]; nucleus [Bohnsack 2019]
Source tissue in Homo sapiens: skin fibroblast [Hussain 2013]; HeLa cell [Khoddami 2013]; brain [Gkatza 2019]; dermal fibroblast [Gkatza 2019]; skin [Gkatza 2019]; AF22 cell neuroepithelial-like stem cells derived from pluripotent cells [Flores 2017]; brain NSUN2 is expressed in stem and progenitor cells during human brain development [Flores 2017]; fibroblast [Flores 2017]; NSUN2 is expressed in early neuroepithelial progenitors of the developing human brain, and its expression is gradually reduced during differentiation of human neuroepithelial stem (NES) cells in vitro. Nucleolar expression of NSUN2 overlaps with SOX1, a marker for early neuroepithelial progenitors in the neural tube. NSUN2 is expressed in early neuroectodermal cells that are capable of differentiating into various region-specific neuronal and glial cell types. NSUN2 co-localized with Nestin and SOX1 in cultured NES cells, both lines Sai1 and AF22 express high levels of the NES cell markers Nestin and SOX2 but very low levels of the neural differentiation marker betaIII-tubulin (TUBB3) [Flores 2017]; neural stem cell [Flores 2017]; neuron expression of NSUN2 during human neural differentiation, overview [Flores 2017]; Sai1 cell isolated from embryonic hindbrain [Flores 2017]
Variants in Homo sapiens: C271A (site-directed mutagenesis, the mutant enzyme forms an irreversible covalent crosslink between itself and the methylated cytosine in its target RNA) [Hussain 2013]; the only mRNA identified by miCLIP that is differentially expressed when NSun2 is inhibited by RNAi in HEK293 cells is NSun2 itself [Hussain 2013]; siRNA-mediated enzyme knockout in HeLa cells [Khoddami 2013]; G679R (naturally occuring mutation) [Bohnsack 2019]; G679R (naturally occurring mutation) [Bohnsack 2019]; C326A (site-directed mutagenesis, tRNA binding structure compared to wild-type enzyme, the C326A mutation hampers the breakdown of the covalent intermediates) [Liu 2017]; D266A (site-directed mutagenesis, the mutant shows highly increased binding affinity for SAM and highly reduced methylation activity) [Liu 2017]; D293A (site-directed mutagenesis, the mutation leads to a loss of SAM binding capability and a loss of methylation activity to tRNACys) [Liu 2017]; D323A (site-directed mutagenesis, the mutant shows highly increased binding affinity for SAM and highly reduced methylation activity) [Liu 2017]; F141A (site-directed mutagenesis, the mutant shows activity similar to wild-type enzyme) [Liu 2017]; K159A (site-directed mutagenesis, the mutant shows moderately decreased activity compared to wild-type enzyme) [Liu 2017]; K159A/R181A (site-directed mutagenesis, the mutant shows highly decreased activity compared to wild-type enzyme) [Liu 2017]; K160A (site-directed mutagenesis, the mutant shows moderately decreased activity compared to wild-type enzyme) [Liu 2017]; K160A/R181A (site-directed mutagenesis, the mutant shows highly decreased activity compared to wild-type enzyme) [Liu 2017]; K248A (site-directed mutagenesis, the mutant shows 5fold increased binding affinity for SAM) [Liu 2017]; K271A (site-directed mutagenesis, the mutant shows highly increased binding affinity for SAM and highly reduced methylation activity) [Liu 2017]; R181A (site-directed mutagenesis, the mutant shows highly decreased activity compared to wild-type enzyme) [Liu 2017]
pH optimum in Homo sapiens: 7 (assay at) [Liu 2017]
Temperature optimum in Homo sapiens: 37 °C (assay at) [Liu 2017]
Crystal structure in Homo sapiens: crystal structure of NSUN6 with target RNA showing the arrangement and key contacts between the amino acids in the active site and the target cytosine (C72) in RNA (PDB ID 5WWS) [Bohnsack 2019]; purified recombinant His6-tagged enzyme, hanging drop vapor diffusion method, mixing of 0.001 ml of 4.8 mg/ml protein in 20 mM Tris-HCl, pH 7.0, 300 mM NaCl, 5 mM MgCl2, and 5 mM DTT, with 0.001 ml of reservoir solution consisting of 2% dioxane, 0.1 M bicine, pH 8.6, 18% w/v PEG 8000, and 10 mM yttrium(III) chloride hexahydrate, 16°C. For the hNSun6/tRNA complex, solutions are prepared with 0.075 mM MhNSun6 and 0.075 mM MtRNA, for the hNSun6/tRNA/SAM and hNSun6/tRNA/SFG complexes, hNSun6 is mixed with tRNA at a 1:1 molar ratio, adding either 1 mM SAM or SFG, crystals are obtained by mixing 0.001 ml of this solution with 0.001 ml of reservoir solution containing 0.1 M SPG, pH 8.0-10.0, 24-28% w/v PEG 1500, and 50 mM NaF, X-ray diffraction structure determination and analysis. Of different human tRNACys and tRNAThr isoacceptors and their variants, only tRNACys(GCA)-G2A:C71U can be cocrystallized with hNSun6, molecular replacement using the MTase domain structure of Pyrococcus horikoshii PH0851 (PDB ID: 2YXL) and the PUA domain structure of Pyrococcus horikoshii archaeosine tRNA-guanine transglycosylase (PDB ID: 1J2B) as starting models [Liu 2017]
Cloning in Homo sapiens: recombinant expression of His6-tagged wild-type enzyme HNSun6 and mutant enzymes [Liu 2017]
Purification in Homo sapiens: recombinant His6-tagged enzyme HNSun6, hNSun6 and hNSun6-C326A-RNA complexes by nickel affinity chromatography [Liu 2017]
Application in Homo sapiens: changes in tRNA methylation profiles are sufficient to specify cellular metabolic states and efficiently adapt protein synthesis rates to cell stress [Gkatza 2019]

Enzyme: EC 2.1.1.202: multisite-specific tRNA:(cytosine-C5)-methyltransferase.
Class: Transferases > Transferring one-carbon groups > Methyltransferases
Synonyms: MJ0026, multisite-specific tRNA:m5C-methyltransferase, Ncl1p, NSUN2, RNA:m5C methyltransferase, TRM4, TRM4A, TRM4B, Trm4p, tRNA:m5C-methyltransferase
MetaCyc pathways: tRNA methylation (yeast)
Protein in Homo sapiens: studied in [Hussain 2013, Khoddami 2013]; NSUN2 (Q08J23), NSUN6 (Q8TEA1) [Bohnsack 2019]; NSUN6 (Q8TEA1) [Liu 2017]; TRDMT1 (O14717) [Gkatza 2019, Flores 2017]
Names used in Homo sapiens: NSUN2 [Hussain 2013, Khoddami 2013, Bohnsack 2019, Gkatza 2019, Flores 2017]; 5-methylcytosine RNA methyltransferase [Bohnsack 2019]; broad-spectrum methyltransferase [Bohnsack 2019]; M5C RNA methyltransferase [Bohnsack 2019]; NSUN6 [Bohnsack 2019, Liu 2017]; HNSun6 [Liu 2017]; RNA:m5C methyltransferase [Liu 2017]; RNA:m5C MTase [Liu 2017]; cytosine-5 RNA methyltransferase [Gkatza 2019]; TRDMT1 [Gkatza 2019, Flores 2017]

References:
[Hussain 2013] Hussain, S.; Sajini, A.A.; Blanco, S.; Dietmann, S.; Lombard, P.; Sugimoto, Y.; Paramor, M.; Gleeson, J.G.; Odom, D.T.; Ule, J.; Frye, M. NSun2-mediated cytosine-5 methylation of vault noncoding RNA determines its processing into regulatory small RNAs (2013), Cell Rep., 4, 255-261.
[Khoddami 2013] Khoddami, V.; Cairns, B.R. Identification of direct targets and modified bases of RNA cytosine methyltransferases (2013), Nat. Biotechnol., 31, 458-464.
[Bohnsack 2019] Bohnsack, K.; Hoebartner, C.; Bohnsack, M. Eukaryotic 5-methylcytosine (M5C) RNA methyltransferases mechanisms, cellular functions, and links to disease (2019), Genes (Basel), 10, 102 .
[Liu 2017] Liu, R.; Long, T.; Li, J.; Li, H.; Wang, E. Structural basis for substrate binding and catalytic mechanism of a human RNA m5C methyltransferase NSun6 (2017), Nucleic Acids Res., 45, 6684-6697 .
[Gkatza 2019] Gkatza, N.A.; Castro, C.; Harvey, R.F.; Heiss, M.; Popis, M.C.; Blanco, S.; Borneloev, S.; Sajini, A.A.; Gleeson, J.G.; Griffin, J.L.; West, J.A.; Kellner, S.; Willis, A.E.; Dietmann, S.; Frye, M. Cytosine-5 RNA methylation links protein synthesis to cell metabolism (2019), PLoS Biol., 17, e3000297 .
[Flores 2017] Flores, J.V.; Cordero-Espinoza, L.; Oeztuerk-Winder, F.; Andersson-Rolf, A.; Selmi, T.; Blanco, S.; Tailor, J.; Dietmann, S.; Frye, M. Cytosine-5 RNA methylation regulates neural stem cell differentiation and motility (2017), Stem Cell Reports, 8, 112-124 .